Pathway: tetrahydrofolate interconversion
Organism: Escherichia coli (strain K12 / MC4100 / BW2952)

Class: One-carbon metabolism

Member: Bifunctional protein FolD, gene folD (BWG_0404), UniProt C4ZUX7, EC 1.5.1.5, 3.5.4.9
  (6R)-5,10-methylene-5,6,7,8-tetrahydrofolate + NADP(+) = (6R)-5,10-methenyltetrahydrofolate + NADPH [RHEA:22812]
  (6R)-5,10-methenyltetrahydrofolate + H2O = (6R)-10-formyltetrahydrofolate + H(+) [RHEA:23700]
  Function: Catalyzes the oxidation of 5,10-methylenetetrahydrofolate to 5,10-methenyltetrahydrofolate and then the hydrolysis of 5,10-methenyltetrahydrofolate to 10-formyltetrahydrofolate.
  Evidence for the pathway: by sequence model
Member: Serine hydroxymethyltransferase, gene glyA (BWG_2315), UniProt C4ZXC6, EC 2.1.2.1
  (6R)-5,10-methylene-5,6,7,8-tetrahydrofolate + glycine + H2O = (6S)-5,6,7,8-tetrahydrofolate + L-serine [RHEA:15481]
  Cofactors: pyridoxal 5'-phosphate
  Location: Cytoplasm
  Function: Catalyzes the reversible interconversion of serine and glycine with tetrahydrofolate (THF) serving as the one-carbon carrier. This reaction serves as the major source of one-carbon groups required for the biosynthesis of purines, thymidylate, methionine, and other important biomolecules. Also exhibits THF-independent aldolase activity toward beta-hydroxyamino acids, producing glycine and aldehydes, via a retro-aldol mechanism.
  Evidence for the pathway: by sequence model
